Complex: 9-1-1-RAD17-RFC complex
Species: Homo sapiens
Database: CORUM
Description: Rad17-RFC complex binds to nicked circular, gapped and primed DNA and recruits the 9-1-1 complex in an ATP-dependent manner. The interaction is mediated mainly by binding of Rad9 to Rad17.
Synonyms: RAD17-RFC-9-1-1 checkpoint supercomplex
Functions: DNA damage checkpoint signaling; DNA binding; DNA damage response
Cell line: in vitro, human cells expressed in H5 cells
Purification: affinity chromatography technology; cosedimentation through density gradient; electron microscopy
Reference: PMID 12578958

Subunits (8):
- HUS1 (HUS1 checkpoint clamp component): Checkpoint protein HUS1
- RAD1 (RAD1 checkpoint DNA exonuclease): Cell cycle checkpoint protein RAD1
- RAD17 (RAD17 checkpoint clamp loader component): Cell cycle checkpoint protein RAD17
- RAD9A (RAD9 checkpoint clamp component A): Cell cycle checkpoint control protein RAD9A
- RFC2 (replication factor C subunit 2): Replication factor C subunit 2
- RFC3 (replication factor C subunit 3): Replication factor C subunit 3
- RFC4 (replication factor C subunit 4): Replication factor C subunit 4
- RFC5 (replication factor C subunit 5): Replication factor C subunit 5
